MIR4750 (Homo sapiens): relations recorded in Comparative Toxicogenomics Database

MIR4750 is affected by doxorubicin [PMID 26842497]; sodium fluoride [PMID 26339601].